Pathway: glycerolipid metabolism
Organism: Dictyostelium discoideum (Social amoeba)

Class: Lipid metabolism

Member: Diacylglycerol O-acyltransferase 1, gene dgat1, UniProt Q55BH9, EC 2.3.1.20, 2.3.1.76
  an acyl-CoA + a 1,2-diacyl-sn-glycerol => a triacyl-sn-glycerol + CoA [RHEA:10868]
  all-trans-retinol + an acyl-CoA => an all-trans-retinyl ester + CoA [RHEA:11488]
  2-(9Z-octadecenoyl)-glycerol + (9Z)-octadecenoyl-CoA => 1,2-di-(9Z-octadecenoyl)-sn-glycerol + CoA [RHEA:37911]
  1,2-di-(9Z-octadecenoyl)-sn-glycerol + (9Z)-octadecenoyl-CoA => 1,2,3-tri-(9Z-octadecenoyl)-glycerol + CoA [RHEA:38219]
  all-trans-retinol + hexadecanoyl-CoA => all-trans-retinyl hexadecanoate + CoA [RHEA:38175]
  1-O-(9Z-octadecenyl)-glycerol + (9Z)-octadecenoyl-CoA => 1-O-(9Z-octadecyl)-3-(9Z-octadecenoyl)-glycerol + CoA [RHEA:55340]
  1-O-(9Z-octadecyl)-3-(9Z-octadecenoyl)-glycerol + (9Z)-octadecenoyl-CoA => 1-O-(9Z-octadecenyl)-2,3-di-(9Z-octadecenoyl)glycerol + CoA [RHEA:55344]
  1-(9Z-octadecenoyl)-glycerol + (9Z)-octadecenoyl-CoA => 1,2-di-(9Z-octadecenoyl)-glycerol + CoA [RHEA:37915]
  1,2-di-(9Z-octadecenoyl)-glycerol + (9Z)-octadecenoate + H(+) => 1,2,3-tri-(9Z-octadecenoyl)-glycerol + H2O [RHEA:38379]
  1-octadecanoyl-2-(5Z,8Z,11Z,14Z-eicosatetraenoyl)-sn-glycerol + (9Z)-octadecenoyl-CoA => 1-octadecanoyl-2-(5Z,8Z,11Z,14Z)-eicosatetraenoyl-3-(9Z)-octadecenoyl-sn-glycerol + CoA [RHEA:38307]
  hexadecane-1,2-diol + 2 hexadecanoyl-CoA => 1,2-O,O-dihexadecanoyl-1,2-hexadecanediol + 2 CoA [RHEA:38211]
  hexadecane-1,2-diol + hexadecanoyl-CoA => 2-hydroxyhexadecyl hexadecanoate + CoA [RHEA:38171]
  2-(9Z-octadecenoyl)-glycerol + hexadecanoyl-CoA => 1-hexadecanoyl-2-(9Z-octadecenoyl)-sn-glycerol + CoA [RHEA:38071]
  1,2-di-(9Z-octadecenoyl)-sn-glycerol + hexadecanoyl-CoA => 1,2-di-(9Z)-octadecenoyl-3-hexadecanoyl-sn-glycerol + CoA [RHEA:38163]
  hexadecan-1-ol + hexadecanoyl-CoA => hexadecyl hexadecanoate + CoA [RHEA:38167]
  13-cis-retinol + hexadecanoyl-CoA => 13-cis-retinyl hexadecanoate + CoA [RHEA:55296]
  1,3-di-(9Z-octadecenoyl)-glycerol + (9Z)-octadecenoyl-CoA => 1,2,3-tri-(9Z-octadecenoyl)-glycerol + CoA [RHEA:38435]
  2,3-di-(9Z)-octadecenoyl-sn-glycerol + (9Z)-octadecenoyl-CoA => 1,2,3-tri-(9Z-octadecenoyl)-glycerol + CoA [RHEA:38439]
  Location: Endoplasmic reticulum membrane; Multi-pass membrane protein
  Function: Catalyzes the terminal and only committed step in triacylglycerol synthesis by using diacylglycerol and fatty acyl CoA as substrates.
Member: Diacylglycerol kinase A, gene dgkA, UniProt P34125, EC 2.7.1.107
  a 1,2-diacyl-sn-glycerol + ATP => a 1,2-diacyl-sn-glycero-3-phosphate + ADP + H(+) [RHEA:10272] PMID:12296770, PMID:16042397, PMID:16854454
  Location: Membrane; Peripheral membrane protein
  Function: Diacylglycerol kinase that converts diacylglycerol/DAG into phosphatidic acid/phosphatidate/PA and regulates the respective levels of these two bioactive lipids. Thereby, acts as a central switch between the signaling pathways activated by these second messengers with different cellular targets and opposite effects in numerous biological processes. Also plays an important role in the biosynthesis of complex lipids.
  Evidence for the pathway: curator inference (PMID:12296770)
